Relations of Homo sapiens SGPL1 in Comparative Toxicogenomics Database, through Pathway Commons
Gene-to-gene relations here were derived automatically, often by joining two papers through a shared chemical. They need not mean that one gene acts on the other.

SGPL1 has its expression controlled by EGF [PMID 24758408]; NOG [PMID 27188386].
SGPL1 is affected by 17beta-estradiol [PMID 24758408]; 2,2',4,4',5,5'-hexachlorobiphenyl [PMID 34627992]; FR900359 [PMID 37730182]; N(alpha)-methyl-L-tryptophan [PMID 31054353]; Resveratrol [PMID 23557933]; aflatoxin B1 [PMID 27153756]; aristolochic acid A [PMID 33212167]; benzo[a]pyrene [PMID 27901495, 32717239]; dioxygen [PMID 24236059]; dorsomorphin [PMID 27188386]; ivermectin [PMID 32959892]; paracetamol [PMID 21420995, 29067470, 33387578]; perfluorohexanesulfonic acid [PMID 25812627]; perfluorononanoic acid [PMID 25812627, 32588087]; perfluorooctane-1-sulfonic acid [PMID 25812627]; perfluorooctanoic acid [PMID 25812627]; sodium dichromate [PMID 17685462]; sunitinib [PMID 31533062]; valproic acid [PMID 23179753, 26272509, 27188386].